Pathway: NAD(+) biosynthesis
Organism: Thermoplasma volcanium (strain ATCC 51530 / DSM 4299 / JCM 9571 / NBRC 15438 / GSS1)

Class: Cofactor biosynthesis

Sub-pathway: NAD(+) from deamido-NAD(+) (ammonia route)
Step 1 of 1: NH(3)-dependent NAD(+) synthetase, gene nadE (TV1046), UniProt Q979W4, EC 6.3.1.5
  deamido-NAD(+) + NH4(+) + ATP = AMP + diphosphate + NAD(+) + H(+) [RHEA:21188]
  Evidence for the pathway: by sequence model

Sub-pathway: NAD(+) from nicotinamide D-ribonucleotide
Step 1 of 1: Nicotinamide-nucleotide adenylyltransferase, gene TV0859, UniProt Q97AF1, EC 2.7.7.1
  beta-nicotinamide D-ribonucleotide + ATP + H(+) = diphosphate + NAD(+) [RHEA:21360]
  Location: Cytoplasm
  Evidence for the pathway: by sequence model
